Complex: IPO13-RAN-EIF1AX complex
Species: Homo sapiens
Database: CORUM
Description: Imp13 operates differently from typical exportins in that the binding of eIF1A to Imp13 is only regulated indirectly by RanGTP, and the cytoplasmic release of eIF1A from Imp13 is triggered by the loading of import substrates onto Imp13 (PMID:11447110).
Functions: nucleus; cytoplasm; protein transport; nuclear transport; protein transporter activity
Cell line: HeLa cells
Purification: affinity chromatography technology
Reference: PMID 11447110

Subunits (3):
- EIF1AX (eukaryotic translation initiation factor 1A X-linked): Eukaryotic translation initiation factor 1A, X-chromosomal
- IPO13 (importin 13): Importin-13
- RAN (RAN, member RAS oncogene family): GTP-binding nuclear protein Ran
